Pathway figure: Cyclin alterations in diverse cancers: outcome and co-amplification network
Paper: Cyclin alterations in diverse cancers: outcome and co-amplification network. Maria Schwaederlé, et al. Oncotarget. 2015 Feb;6(5):3033-3042. PMC4413635, Figure 1
Text mining of the figure suggests these Homo sapiens genes: ERBB2, MTOR, CDK4, RB1, CDK6, CDKN2B, CDKN2A, CDK2

Caption: By interacting with CDKs, cyclins form complexes (cyclin D with CDK4/6 and cyclin E with CDK2) that phosphorylate Rb1 (phosphorylated Rb1 is inactive). The Rb protein is a tumor suppressor that plays a pivotal role in the negative control of the cell cycle; Rb1 loss of function is frequently observed in cancer []. When Rb1 is phosphorylated, E2F is released and can transcriptionally activate its target genes, enabling the G1/S transition of cell cycle. Cyclin D1 (CCND1) can also be regulated at the transcription level by the RAS-MEK-ERK pathway and at the translation level by mTOR via S6K and 4EBP1 [, , , ]. mTOR inhibitors may attenuate CCND1 action by decreasing translation of CCND1. CDK4/6 inhibitors may attenuate the effects of this pathway as well, especially in the presence of CDK4/6 amplification or CDKN2A/B loss (since CDKN2A/B inhibits CDK4/6 activity). Patients with Rb1 loss or mutations would be expected to be resistant to agents such as mTOR or CDK4/6 inhibitors that act more proximally.
